# Albendazole-gamma-hydroxysulphone
KEGG compound C16629

## Properties
  Formula: C12H15N3O5S
  Exact mass: 313.0732
  Mol weight: 313.3296

## Cross-references
  CAS: 80983-32-0
  PubChem: 51090955
  ChEBI: 80623
  NIKKAJI: J2.804.123C
